Crilvastatin (USAN/INN)
KEGG drug D03601

## Properties
- Formula: C14H23NO3
- Exact mass: 253.1678
- Mol weight: 253.34

## Efficacy
- Antihyperlipidemic, HMG-CoA reductase inhibitor

## Targets
- HMGCR

## Pathways of the targets
- Terpenoid backbone biosynthesis (hsa00900)

## Class
- Hypolipidemic agent
- DG01946  Hypolipidemic agent
- DG01660  HMG-CoA reductase inhibitor

## Classification
- Drug groups > Hypolipidemic agent > DG01946  Hypolipidemic agent > DG01660  HMG-CoA reductase inhibitor
- Target-based classification of drugs > Enzymes > Oxidoreductases (EC1) > Dehydrogenases > HMGCR

## Cross-references
- CAS: 120551-59-9
- PubChem: 17397711
- LigandBox: D03601
